Relations of Homo sapiens NPIPB3 in Comparative Toxicogenomics Database, through Pathway Commons
Gene-to-gene relations here were derived automatically, often by joining two papers through a shared chemical. They need not mean that one gene acts on the other.

NPIPB3 has its expression controlled by INS [PMID 28628672].
NPIPB3 is affected by (-)-demecolcine [PMID 23649840]; 17beta-estradiol [PMID 23019147]; 2,2',5,5'-tetrachlorobiphenyl [PMID 36804509]; 3-isobutyl-1-methyl-7H-xanthine [PMID 28628672]; 4,4'-sulfonyldiphenol [PMID 28628672]; Delta(9)-tetrahydrocannabinol [PMID 29691375]; Lactic Acid [PMID 30851411]; Vincristine [PMID 23649840]; Vitamin E [PMID 19244175]; acrylamide [PMID 32763439]; all-trans-retinoic acid [PMID 15498508]; bisphenol A [PMID 23019147]; bisphenol F [PMID 28628672]; cadmium atom [PMID 24376830, 35301059]; cocaine [PMID 16710320]; crocidolite asbestos [PMID 29523930]; dexamethasone [PMID 28628672]; dicrotophos [PMID 28302478]; genistein [PMID 23019147]; heroin [PMID 16710320]; indometacin [PMID 28628672]; malathion [PMID 37047231]; permethrin [PMID 37047231]; tamibarotene [PMID 15498508].